# menaquinol:O2 oxidoreductase (H+-transporting)
KEGG reaction R09492

[Equation]
2 Menaquinol + Oxygen + n H+ <=> 2 Menaquinone + 2 H2O + n H+

[Compounds]
H2O (C00001, H2O)
Oxygen (C00007, O2)
H+ (C00080, H)
Menaquinone (C00828, C16H16O2(C5H8)n)
Menaquinol (C05819, C16H18O2(C5H8)n)

[Substrate-product pairs]
Menaquinone / Menaquinol (RC00819)

[Pathways]
Metabolic pathways (map01100)

[Modules]
Cytochrome aa3-600 menaquinol oxidase (M00416)

[Enzymes]
menaquinol oxidase (H+-transporting) (EC 7.1.1.5)

[Orthologs]
cytochrome aa3-600 menaquinol oxidase subunit II (qoxA, K02826)
cytochrome aa3-600 menaquinol oxidase subunit I (qoxB, K02827)
cytochrome aa3-600 menaquinol oxidase subunit III (qoxC, K02828)
cytochrome aa3-600 menaquinol oxidase subunit IV (qoxD, K02829)

[Cross-references]
RHEA: 30262
